2-methyl-4-(3-methyl-1,4-dioxonaphthalen-2-yl)butanoate (cpd35863) in ModelSEED biochemistry

formula C16H15O4, charge -1, mass 271.292; SMILES Cc1c(C=CC(C)C(=O)[O-])c(O)c2ccccc2c1O; InChIKey FLYLAJAHZGGCAA-UHFFFAOYSA-M

MetaCyc CPD-21316

Formed in:
- D-glucuronosyl-(4E)-4-methyl-6-(3-methyl-1,4-dioxonaphthalen-2-yl)hex-4-enoate => 2-methyl-4-(3-methyl-1,4-dioxonaphthalen-2-yl)butanoate (rxn44485)
Consumed in:
- UDPglucuronate + 2-methyl-4-(3-methyl-1,4-dioxonaphthalen-2-yl)butanoate <=> UDP + D-glucuronosyl-2-methyl-4-(3-methyl-1,4-dioxonaphthalen-2-yl)butanoate (rxn47802)